phenol 2-monooxygenase (FADH2)
EC 1.14.14.20
Class: Oxidoreductases > Acting on paired donors, with incorporation or reduction of molecular oxygen > With reduced flavin or flavoprotein as one donor, and incorporation of one atom of oxygen into the other donor
Systematic name: phenol,FADH2:oxygen oxidoreductase (2-hydroxylating)
Also called: pheA1 (gene name)

[Reaction]
phenol + FADH2 + O2 = catechol + FAD + H2O

[Reactions in KEGG]
Phenol + FADH2 + Oxygen <=> Catechol + FAD + H2O (R11653)

[Substrates]
phenol; FADH2; O2

[Products]
catechol; FAD; H2O

[Comment]
The enzyme catalyses the ortho-hydroxylation of simple phenols into the corresponding catechols. It accepts 4-methylphenol, 4-chlorophenol, and 4-fluorophenol [1] as well as 4-nitrophenol, 3-nitrophenol, and resorcinol [3]. The enzyme is part of a two-component system that also includes an NADH-dependent flavin reductase. It is strictly dependent on FADH2 and does not accept FMNH2 [1,3]. cf. EC 1.14.13.7, phenol 2-monooxygenase (NADPH).

[History]
EC 1.14.14.20 created 2016

[References]
Kirchner U et al. Phenol hydroxylase from Bacillus thermoglucosidasius A7, a two-protein component  monooxygenase with a dual role for FAD. J Biol Chem 278:47545-53 (2003) PMID:12968028
van den Heuvel RH et al. Structural studies on flavin reductase PheA2 reveal binding of NAD in an unusual  folded conformation and support novel mechanism of action. J Biol Chem 279:12860-7 (2004) PMID:14703520
Saa L et al. Cloning, purification and characterization of two components of phenol hydroxylase from Rhodococcus erythropolis UPV-1. Appl Microbiol Biotechnol 86:201-11 (2010) PMID:19787347
